neocarzilin A, neocarzilin B biosynthetic gene cluster from Streptomyces carzinostaticus (MIBiG BGC0000111)

Organism: Streptomyces carzinostaticus (NCBI taxon 1897)
Biosynthetic class: PKS
Locus: AB097904.1
Annotation: completeness unknown, quality questionable.

Compounds
neocarzilin A: C14H17Cl3O2, 322.0294 Da; SMILES CCC(C)\C=C\C=C\C=C\C(\O)=C\C(=O)C(Cl)(Cl)Cl; bioactivity: Cytotoxicity, Cytotoxicity (tested, not observed); structure evidence: NMR [doi:10.1016/S0040-4039(00)60820-1]; database ids npatlas:NPA02988, pubchem:10381557, npatlas:NPA002988
neocarzilin B: C13H15Cl3O2, 308.0138 Da; SMILES CC(C)\C=C\C=C\C=C\C(\O)=C\C(=O)C(Cl)(Cl)Cl; structure evidence: NMR [doi:10.1016/S0040-4039(00)60820-1]; database ids npatlas:NPA014365, pubchem:14620605

Genes, in cluster order
BAD38870.1 (417 aa, + strand): putative ion antiporter. predicted role: transport
BAD38871.1 (934 aa, + strand): putative activator. predicted role: regulatory
BAD38872.1 (547 aa, + strand): putative halogenase. predicted role: biosynthetic, additional; domains Trp_halogenase
orf4 (BAD38873.1; 2105 aa, + strand): polyketide synthase. predicted role: biosynthetic; domain order PKS_KS(Hybrid-KS) - PKS_AT - PKS_DH - PKS_ER - PKS_KR - ACP
orf5 (BAD38874.1; 3088 aa, + strand): polyketide synthase. predicted role: biosynthetic; domain order PKS_KS(Hybrid-KS) - PKS_KR - PKS_PP - PKS_KS(Hybrid-KS) - PKS_AT - PKS_DH - PKS_KR - PKS_PP
orf6 (BAD38875.1; 812 aa, + strand): polyketide synthase. predicted role: biosynthetic, additional; domain order PKS_KS(Hybrid-KS) - PP-binding
BAD38876.1 (268 aa, + strand): thioesterase. predicted role: biosynthetic, additional; domain order Thioesterase
BAD38877.1 (173 aa, + strand): putative flavin reductase. predicted role: biosynthetic, additional
BAD38878.1 (377 aa, + strand): putative acyl CoA synthetase. predicted role: biosynthetic, additional; domains AMP-binding
BAD38879.1 (385 aa, + strand): putative dehydrogenase alpha subunit
BAD38880.1 (328 aa, + strand): putative dehydrogenase beta subunit. predicted role: biosynthetic, additional
BAD38881.1 (442 aa, + strand): putative acyl transferase
BAD38882.1 (623 aa, + strand): putative oxidoreductase
BAD38883.1 (211 aa, + strand): putative oxidoreductase. predicted role: biosynthetic, additional; domains TPP_enzyme_C

References: doi:10.1016/S0040-4039(00)60820-1